Pathway figure: Protein expression, molecular pahtways, facilitators and mutations involved in the genesis of brain metastases from melanoma, breast and lung cancer
Paper: Tumor microenvironment differences between primary tumor and brain metastases. Bernardo Cacho-Díaz, et al. J Transl Med. 2020;18:1. PMC6941297, Fig. 1
Automatic matches of the figure's words to Homo sapiens gene names (unchecked): BRAF, EGFR, TOP2A, GAD1, HOTAIR, RHO, KEAP1, RAD54L2, TP53, CXCR4, CXCL12, GALNT9, CCDC8, BNC1, CTSS, AR, MTOR

Caption: Schematic representation of protein expression, molecular pahtways, facilitators and mutations involved in the genesis of brain metastases from melanoma, breast and lung cancer. Breast cancer cells: Upregulated expression of A.R. (androgen receptor), P.R. (progesterone receptor) and E.R .(estrogen receptor) in the primary tumor. miRNA-509 → Rhoc/TNF pathway → BBB permeability/MMP9 in Circulating tumor cells (CTCs). miRNA-31, -126,-335 suppress metastasic spread. miRNA-7 downregulates KLFM pathway in stem cells. Cathepsin S (CTSS) proteolytic processing of the junction adhesion molecule (JAM). The N-acetylgalactosaminidase α2,6 sialyltransferase 5 (ST6GALNAC5) has been identified as a facilitator of tumor cell/brain endothelial adhesion. The chemokine receptor CXCR4 and its ligand CXCL12 increase vascular permeability and activation of the PI-3K/AKT pathway. Lung Cancer cells: Upregulated EGFR, PI3K, Keap-1, Nfr2, P300, Tp53, Rad54L2, NTRK3, and TARX. miRNA-328 upregulates the PKACA pathway. miRNA-378 is upregulated and miRNA-145 downregulated. IncRNA MALAT1 induces EMT and HOTAIR high expression in BM. The Rho kinase signaling, involved in intracellular junction disruption, has been found activated in this transendothelial migration. Melanoma Cancer cells: Upregulated BRAF mutation, induce PI3K/AKT pathway. miRNA-210 was overexpressed in exosomes of BM cells and miRNA 19a and miRNA-29c were downregulated in exosomes BM cells. In CTC, the membrane-bound melanotransferrin correlates with brain endothelial adhesion
